A KEGG ortholog group

[Functional classification]
- KEGG Orthology (KO) > Brite Hierarchies > Protein families: metabolism > Protein kinases
- Enzymes > 2. Transferases > 2.7  Transferring phosphorus-containing groups > 2.7.11  Protein-serine/threonine kinases > 2.7.11.1  non-specific serine/threonine protein kinase
- Protein kinases > Serine/threonine kinases: Other > Bacterial family

This ortholog is eukaryotic-like serine/threonine-protein kinase.
KEGG ortholog K12132
Symbol: prkC, stkP
EC: 2.7.11.1

[Genes in model organisms]
- Bacillus subtilis subsp. subtilis 168: prkC
- Mycobacterium tuberculosis H37Rv: pknB, pknA, pknJ
- Synechocystis sp. PCC 6803: sll1575

[Cross-references]
- COG: COG0515 COG2815

[References]
- Madec E et al. Characterization of a membrane-linked Ser/Thr protein kinase in Bacillus subtilis, implicated in developmental processes. Mol Microbiol 46:571-86 (2002) doi:10.1046/j.1365-2958.2002.03178.x
- Beilharz K et al. Control of cell division in Streptococcus pneumoniae by the conserved Ser/Thr protein kinase StkP. Proc Natl Acad Sci U S A 109:E905-13 (2012) doi:10.1073/pnas.1119172109
- Kamei A et al. A eukaryotic-type protein kinase, SpkA, is required for normal motility of the unicellular Cyanobacterium synechocystis sp. strain PCC 6803. J Bacteriol 183:1505-10 (2001) doi:10.1128/JB.183.5.1505-1510.2001
